Bacampicillin Drug Metabolism Action Pathway (SMP0143801, PW145469)

Organism: Homo sapiens
Category: Metabolite Pathway / Drug Action

Compounds and other labels in the diagram
Bacampicillin